MNXR168862: reaction in the MetaNetX namespace

Reaction: reduced [NADPH--hemoprotein reductase] + 7alpha-hydroxycholesterol + O2 = oxidized [NADPH--hemoprotein reductase] + (24S)-7alpha-dihydroxycholesterol + H2O
Not balanced or not checked.

The same reaction in each source database:
- Rhea 46380: 7alpha-hydroxycholesterol + reduced [NADPH--hemoprotein reductase] + O2 = (24S)-7alpha-dihydroxycholesterol + oxidized [NADPH--hemoprotein reductase] + H2O + H(+)
